Organism: Homo sapiens

Receptors in cell-cell communication lists:
1. GPR55 (G protein-coupled receptor 55): listed by NicheNet v2

Ligand: MSMB
Protein name: Beta-microseminoprotein